dlb (ZFIN:ZDB-GENE-980526-114)
Organism: Danio rerio
Type: Gene Ontology causal activity model

Annotated activities:
- dlb acts causally upstream of or within diencephalon development [PMID 21148001]
- dlb acts causally upstream of or within midbrain development [PMID 21148001]